Mechanisms Linking Mechanotransduction and Cell Metabolism
Mechanisms Linking Mechanotransduction and Cell Metabolism. Alicia M. Salvi, et al. Curr Opin Cell Biol. 2018 Oct;54:114-120. PMC6487484, F2

Force on E-cadherin triggers the recruitment LKB1 and the subsequent activation of AMPK. Activate AMPK has two effects. First, it stimulates a signal transduction cascade that includes Abl-mediated phosphorylation of Y822 vinculin (yellow circle) and the subsequent activation of a RhoA-ROCK-MLCK pathway that leads to increased MLC phosphorylation and elevated contractility. Second, AMPK stimulates glucose uptake and oxidation to ATP to provide energy to allow the actin cytoskeleton to reorganized. Both signaling events are necessary for cell stiffening. LKB1=liver kinase B1; AMPK=AMP- activated protein kinase; Abl=Abelson tyrosine kinase; ROCK=Rho associated protein kinase; MLCK=myosin light chain kinase; MLC=myosin light chain.

Text mining of the figure suggests these Homo sapiens genes: CTNNB1, RHOA, CDH1
